Relations of Homo sapiens ITIH4 in Comparative Toxicogenomics Database, through Pathway Commons
Pathway Commons computed the links between genes from records about chemicals. Many just mean that two genes share a chemical or a treatment in the cited papers.

ITIH4 has its expression controlled by IFNA1 [PMID 20370541]; IFNA13 [PMID 20370541]; INS [PMID 28628672]; PPARA [PMID 19710929].
ITIH4 has its state changed by ABCB1 [PMID 23896426, 25728017]; ABCG2 [PMID 23896426, 37660740]; ALAD [PMID 16341691, 19515364, 20510440, 23896426, 30025905, 30081045]; ALDH2 [PMID 23896426, 28212632]; ATOX1 [PMID 23896426, 32278528]; ATP7A [PMID 11350187, 14985339, 15467011, 15923132, 21336677, 23345593 and 5 more]; ATP7B [PMID 16549536, 23896426, 24368744, 24522273, 32278528]; BACH1 [PMID 23896426, 36096218]; CA1 [PMID 23720494, 23896426]; CLDN3 [PMID 23053666, 23896426]; CLDN4 [PMID 23053666, 23896426]; EGF [PMID 1502195, 23896426]; ESR1 [PMID 23896426, 31689473]; GCLC [PMID 23896426]; GCLM [PMID 23896426, 25728017]; GSTT1 [PMID 23896426, 25728017]; HECTD4 [PMID 23896426, 28212632]; HSPA1B [PMID 16513158, 23896426]; IFNA1 [PMID 16005709, 23896426]; IFNA13 [PMID 16005709, 23896426]; IFNG [PMID 19306086, 23896426]; IL1A [PMID 1502195, 9278552, 23896426]; IL1B [PMID 1502195, 23896426]; IL6 [PMID 16513158, 20471814, 21333594, 23896426]; LEP [PMID 10965932, 23896426].
ITIH4 has its state changed by MCOLN1 [PMID 20864526, 23896426]; MIR182 [PMID 22045813, 23896426]; MIR183 [PMID 22045813, 23896426]; MIR96 [PMID 22045813, 23896426]; MT1A [PMID 22995156, 23896426]; MT2A [PMID 20303360, 21328412, 22005883, 23896426]; MTHFR [PMID 23896426, 24583748]; MYL2 [PMID 23896426, 28212632]; NBDY [PMID 23720494, 23896426]; NGB [PMID 19154338, 23896426]; PPCDC [PMID 23720494, 23896426]; PSEN1 [PMID 21239495, 23896426]; SCO1 [PMID 21563821, 23896426]; SCO2 [PMID 21563821, 23345593, 23896426]; SELENBP1 [PMID 23720494, 23896426]; SLC11A2 [PMID 12388109, 19306086, 22562489, 23896426, 25483413, 28904291]; SLC30A1 [PMID 18615482, 23896426]; SLC30A2 [PMID 17065149, 17126599, 17349999, 19494234, 19496757, 23896426]; SLC30A3 [PMID 17349999, 23896426]; SLC30A5 [PMID 17234632, 23896426]; SLC30A8 [PMID 16984975, 23896426]; SLC31A1 [PMID 23896426, 25594011, 32278528]; SLC31A2 [PMID 23896426, 24522273]; SLC39A1 [PMID 11301334, 12888280, 14525987, 15322118, 17126599, 23896426 and 1 more]; SLC39A14 [PMID 23896426, 28904291].
ITIH4 has its state changed by SLC39A4 [PMID 12801924, 14709598, 15322118, 17126599, 17202136, 23896426]; SLC39A6 [PMID 12839489, 17126599, 18272141, 23896426]; SLC39A8 [PMID 18390834, 22345571, 23896426, 26102734, 34822840]; SLC47A1 [PMID 23896426, 27871888]; SLC47A2 [PMID 23896426, 27871888]; SLC4A7 [PMID 17687451, 23896426]; SLC8A1 [PMID 10329968, 23896426]; SMIM1 [PMID 23720494, 23896426]; STIM1 [PMID 23896426, 24953315]; TNF [PMID 7532385, 16513158, 19306086, 22345571, 23896426]; TRPC1 [PMID 23896426, 24953315]; TRPM7 [PMID 23896426, 30770447, 32080757]; TRPV5 [PMID 23896426, 23968883]; TRPV6 [PMID 21146870, 23896426, 23968883]; VDR [PMID 19515364, 20692022, 23433214, 23896426].
ITIH4 is affected by 1-naphthyl isothiocyanate [PMID 27344345]; 3-isobutyl-1-methyl-7H-xanthine [PMID 28628672]; 4,4'-sulfonyldiphenol [PMID 28628672, 31601247]; Copper; Mercury [PMID 22030286]; N(alpha)-methyl-L-tryptophan [PMID 31054353]; Zinc deficiency; acrylamide [PMID 32763439]; aflatoxin B1 [PMID 19770486, 20106945, 27153756]; benzo[a]pyrene [PMID 19770486, 27901495, 32234424]; cadmium atom [PMID 24376830]; cisplatin [PMID 27392435]; crocidolite asbestos [PMID 29553831]; cyclosporin A [PMID 20106945, 27344345, 27989131]; dexamethasone [PMID 28628672]; fulvestrant [PMID 31601247]; indometacin [PMID 28628672]; lead(0); nickel atom; olanzapine [PMID 25821032]; paracetamol [PMID 29067470, 33387578]; pirinixic acid [PMID 19710929]; sodium arsenite [PMID 29301061, 37682722]; testosterone undecanoate [PMID 19074003]; valproic acid [PMID 29154799].
ITIH4 is affected by zidovudine [PMID 20370541].